# Catalase complex
Organism: Bos taurus
Complex Portal accession: CPX-4768
Assembly: Homotetramer

A heme-binding peroxidase that reduces hydrogen peroxide to water and oxygen thus protecting cells from its toxic effects. Protects hemoglobin by removing over half of the hydrogen peroxide generated in erythrocytes.

Properties: Also binds NADH, NADP+ and NAD+ with descending affinity but has strongest affinity for NADPH. Forms three, alternative conformations, known as compounds I, II and III. Compound I is an oxoferryl porphyrin cation radical formed as intermediate of the typical catalase reduction of 2x H2O2 to 2x H2O + O2. Compound II is inactive and generated in a one-electron reduction process. In the presence of another one-electron donor, Compound II will return to a resting state. But in presence of a H2O2 molecule, Compound II will be transformed to another inactive intermediate, compound III. Then, compound III goes back to a resting state or leads to the inactivation of the catalase. At higher H2O2 concentrations, NADPH prevents the generation of Compound II by participating in a two-electron reduction process. Molecular weight approximately 240 kD

Gene Ontology: peroxisome (GO:0005777); catalase activity (GO:0004096); cellular detoxification of hydrogen peroxide (GO:0061692); hydrogen peroxide catabolic process (GO:0042744); catalase complex (GO:0062151)

Components:
NADPH (CHEBI:16474), 4 copies
heme (CHEBI:30413), 4 copies
CAT (Catalase, UniProt P00432), 4 copies

EC: 1.11.1.6
PDB structures: 3rgp, 6pm7, 7di8, 6po0, 1tgu, 3j7b, 6jnu, 4blc, 1th2, 3re8, 6jnt, 1th4, 1th3, 3rgs, 7cat, 5gkn, 3nwl
Evidence: physical interaction evidence used in manual assertion (ECO:0000353); wwpdb:8cat
References: PMID 11742121, PMID 18379038, PMID 19479899, PMID 28384098, PMID 10656833, PMID 21904028